a (3R)-3-hydroxyacyl-CoA (cpd39952) in ModelSEED biochemistry

formula C24H35N7O18P3RS, charge -4; SMILES *[C@@H](O)CC(=O)SCCNC(=O)CCNC(=O)[C@H](O)C(C)(C)COP(=O)([O-])OP(=O)([O-])OC[C@H]1O[C@@H](n2cnc3c(N)ncnc32)[C@H](O)[C@@H]1OP(=O)([O-])[O-]

ChEBI 57319

Consumed in:
- NADP + a (3R)-3-hydroxyacyl-CoA <=> NADPH + H+ + 3-Oxoacyl-CoA (rxn49467)
- a (3R)-3-hydroxyacyl-CoA <=> H2O + a (2E)-enoyl-CoA (rxn49780)
- NAD + a (3R)-3-hydroxyacyl-CoA <=> NADH + H+ + 3-Oxoacyl-CoA (rxn50089)
- a (3R)-3-hydroxyacyl-CoA <=> a (3S)-3-hydroxyacyl-CoA (rxn50263)
- a (3R)-3-hydroxyacyl-CoA + [(R)-3-hydroxyalkanoate](n) <=> CoA + [(R)-3-hydroxyalkanoate](n+1) (rxn56200)